A KEGG ortholog group

## Diseases
  Bardet-Biedl syndrome (H00418)
  Joubert syndrome and related disorders (H00530)
  Spermatogenic failure (H01282)

## Functional classification
  KEGG Orthology (KO) > Brite Hierarchies > Protein families: signaling and cellular processes > Cilium and associated proteins
  Cilium and associated proteins > Primary cilia and associated proteins > Intraflagellar transport (IFT) complex B1

Name of this ortholog: intraflagellar transport protein 74
KEGG ortholog K19679
Symbol: IFT74

## Genes in model organisms
  Homo sapiens (human): IFT74
  Mus musculus (house mouse): Ift74
  Caenorhabditis elegans (nematode): ift-74
  Rattus norvegicus (rat): Ift74
  Danio rerio (zebrafish): ift74

## References
  Bhogaraju S et al. Molecular basis of tubulin transport within the cilium by IFT74 and IFT81. Science 341:1009-12 (2013) doi:10.1126/science.1240985
